1,4-dihydroxy-2-naphthoate biosynthesis in Shewanella baltica (strain OS195)

Class: Quinol/quinone metabolism

Sub-pathway: 1,4-dihydroxy-2-naphthoate from chorismate
Step 2 of 7: 2-succinyl-5-enolpyruvyl-6-hydroxy-3-cyclohexene-1-carboxylate synthase, gene menD (Sbal195_4288), UniProt A9KU65, EC 2.2.1.9
  isochorismate + 2-oxoglutarate + H(+) = 5-enolpyruvoyl-6-hydroxy-2-succinyl-cyclohex-3-ene-1-carboxylate + CO2 [RHEA:25593]
  Cofactors: Mg(2+), Mn(2+), thiamine diphosphate
  Evidence for the pathway: by sequence model
